Events in order:
1. Molecular initiating event: Decreased Cholesterol, Decreased De Novo Biosynthesis of Choleseterol [molecular level]
2. Molecular initiating event: Decreased Cholesterol, Decreased Uptake of Lipoproteins [molecular level]
3. Molecular initiating event: Decreased Cholesterol, Decreased Transport of Cholesterol to the Inner Mitochondrial Membrane [molecular level]
4. Key event: Decreased Cholesterol, Decreased Testosterone Production by Adult Leydig Cells [cellular level]
5. Adverse outcome: Decreased Cholesterol, Decreased sperm quantity and/or quality in the adult testis [organ level]

Taxa (evidence): Rattus norvegicus (high), Homo sapiens (high)
Life stages: Adult, reproductively mature (high)
Sex: Male (high)

Name: Modulation of Adult Leydig Cell Function Subsequent to Decreased Cholesterol Synthesis or Transport in the Adult Leydig Cell
Adverse outcome pathway 69, AOP-Wiki. Short name: Decrease Adult Testosterone